Organism: Homo sapiens
Source: PhosphoSitePlus regulatory sites

Modified sites with a known effect (2):
- S274 phosphorylation: TTVGRRLsVGSSMRS | domain MFS_1 | function: protein stabilization; intracellular localization; activity, inhibited | note: membrane localization & transport activity decreased, leades to mature, core-glycosylated form, regulation of amino acid absorption | PMID 30379325
- S297 phosphorylation: EGHKLCLsTVDLEVK | domain MFS_1 | function: activity, induced; protein stabilization; intracellular localization | note: transporter activity increased, stabilize terminally glycosylated mature form, amino acid absorption | PMID 30379325

Protein: SLC43A2 (solute carrier family 43 member 2)
Protein type: Membrane protein, integral; Membrane protein, multi-pass; Transporter; Transporter, SLC family
UniProt: Q8N370
